Relations of Homo sapiens MYO3A in HumanCyc, through Pathway Commons
The pairs below are inferred automatically from reactions and complexes. Any citations are for those, not for the pair itself.

MYO3A catalyses a step that follows the step catalysed by OGA [PMID 11788610].